Reaction: H2O + Homocarnosine <-> L-Histidine + 4-Aminobutanoate (SABIO-RK)

Homo sapiens: beta-Ala-His dipeptidase (EC 3.4.13.20).
  H2O + Homocarnosine => L-Histidine + 4-Aminobutanoate; rate law Michaelis-Menten; pH 7.6, 30 °C; Km(Homocarnosine) 0.0004 M, concentration(Homocarnosine) 0 to 0.004 M
  Homocarnosine + H2O => L-Histidine + 4-Aminobutanoate; rate law Michaelis-Menten; recombinant; pH 7.5, 30 °C; kcat 0.2 s^-1, concentration(unknown compound) 0.0001 mg/ml, kcat/Km(Homocarnosine) 1100 M^-1 s^-1, Km(Homocarnosine) 0.0002 M
Homo sapiens: beta-Ala-His dipeptidase (EC 3.4.13.20), CNDP1 (Q96KN2). Source: Sequence identification and characterization of human carnosinase and a closely related non-specific dipeptidase (PMID 12473676).
  H2O + Homocarnosine => 4-Aminobutanoate + L-Histidine; tissue brain; activated by Cd2+; rate law Michaelis-Menten; recombinant; pH 7.5, 30 °C; kcat 18.04 s^-1, concentration(Cd2+) 0.0002 M, Km(Homocarnosine) 0.0019 M, concentration(unknown compound) 0.0001 mg/ml, kcat/Km(Homocarnosine) 9500 M^-1 s^-1